bafilomycin A
Rattus norvegicus, Comparative Toxicogenomics Database, MeSH C057620

Interactions in context:
- bafilomycin A promotes the reaction [Cadmium results in increased expression of DDIT3 protein] (PMID 27658547)
- bafilomycin A promotes the reaction [Cadmium results in increased cleavage of PARP1 protein] (PMID 27658547)
- bafilomycin A inhibits the reaction [Cadmium results in decreased expression of SQSTM1 protein] (PMID 27658547)

Effects on cell and tissue processes:
- [[bafilomycin A inhibits the reaction [Cadmium results in decreased expression of SQSTM1 protein]] which results in decreased autophagy] which results in increased apoptotic process, in Kidney Tubules, Proximal, Cell Line (PMID 27658547)
- [[bafilomycin A promotes the reaction [Cadmium results in increased cleavage of PARP1 protein]] which results in decreased autophagy] which results in increased apoptotic process, in Kidney Tubules, Proximal, Cell Line (PMID 27658547)
- [[bafilomycin A promotes the reaction [Cadmium results in increased expression of DDIT3 protein]] which results in decreased autophagy] which results in increased apoptotic process, in Kidney Tubules, Proximal, Cell Line (PMID 27658547)
- [bafilomycin A inhibits the reaction [Cadmium results in decreased expression of SQSTM1 protein]] which results in decreased autophagy, in Kidney Tubules, Proximal, Cell Line (PMID 27658547)
- [bafilomycin A promotes the reaction [Cadmium results in increased cleavage of PARP1 protein]] which results in decreased autophagy, in Kidney Tubules, Proximal, Cell Line (PMID 27658547)
- [bafilomycin A promotes the reaction [Cadmium results in increased expression of DDIT3 protein]] which results in decreased autophagy, in Kidney Tubules, Proximal, Cell Line (PMID 27658547)
- bafilomycin A promotes the reaction [Chlorpyrifos results in increased cellular response to DNA damage stimulus], in Fetus, Mesencephalon, Dopaminergic Neurons, Cell Line, Transformed (PMID 29859868)
- bafilomycin A inhibits the reaction [nintedanib results in increased vacuole organization], in Neuroglia, Cell Line, Tumor (PMID 39284504)
